Regulon: PDR1 regulon
Organism: Saccharomyces cerevisiae S288c
Source: YEASTRACT+ (part 2 of 6)
Targets: 6108 genes: 541 with DNA binding evidence, 6076 with expression evidence, 509 with both
Sign: positive means that the factor raises the gene's expression
Systematic name: YGL013C
Product: drug-responsive transcription factor PDR1

NOG1, YPL088W, YPL068C, NOP4, RRP12, RPA135, MRD1, RRP15, NOC4, BDH2, ECM1, RBG1, MAK16, TOD6, FUI1, URA7, FUR4, HMT1

Microarray analysis - WT vs TF Deletion (indirect evidence; Salin 2008, PMID 18627600). Strain BY4742. Condition: Grown in YPD medium at 30 ºC to and A600 of 0.5. Transcription factor gene deletion. Genes positively regulated (2191):
PAU8, YAL064W-B, FLO9, YBR089W, YBR090C, PHO3, PBY1, RXT2, YBR096W, VPS15, YBR103C-A, ALG1, CYC8, YBR113W, LYS2, YBR116C, YBR124W, PTC4, VMA2, AGP2, CKS1, MEC1, MAK5, SUP45, APD1,
CNS1, SLI15, ICS2, AMN1, EXO5, TYR1, POP7, SMY2, RPS6B, SMP1, YPC1, YBR184W, MBA1, PCH2, GDT1, YBR190W, RPL21A, AIM4, MSI1, PGI1, COS111, LDH1, KTR3, MET8, HPC2,
ATG12, YBR220C, PDB1, PCS60, YBR225W, MCX1, VHC1, ABD1, AAG1, ERT1, THI2, YBR242W, ALG7, SPO23, MRPS5, DUT1, POP4, SHG1, TAE1, YPT10, TSC10, SDH8, BIT2, EFM2, CHK1,
PPS1, YBR277C, DPB3, SAF1, SSH1, APM3, SNF5, BSD2, SUL1, PCA1, PHO89, MAL33, YBR300C, YCL076W, VBA3, YCL068C, HMLALPHA2, HMLALPHA1, YCL065W, KRR1, PEX34, SPB1, SPS22, POF1, YCL042W,
GLK1, GID7, SRO9, FUS1, KCC4, BUD3, ILV6, STP22, LDB16, YCL002C, RER1, YCL001W-A, YCL001W-B, YCP4, SAT4, PGK1, RBP95, CWH43, MAK32, YCR022C, SLM5, PMP1, FEN2, SYP1, RPS14A,
ELO2, RRP43, PHO87, YCR038W-A, MATALPHA1, TAF2, BUD23, ACL1, RSC6, CTR86, PWP2, YIH1, TAH1, YCR064C, BUD31, RAD18, ATG15, RSA4, SSK22, ERS1, PAT1, SRB8, TRX3, CSM1, YCR087C-A,
MSH3, YCR097W-A, EMA35, YCR102C, COS7, HXT15, AAD4, LRG1, GUD1, AIM6, YPD1, PTP1, YDL228C, HO, SHS1, WHI4, HBT1, FMP45, NHP2, MGT1, GGC1, ASF2, YDL196W, RPL35A, UFD2,
YDL185C-A, VMA1, AIT1, GLT1, UGA3, NRP1, FAP7, CDC36, CDC9, STE7, YDL158C, DMO2, CLB3, SAS10, RPC53, NOP14, LDB17, COP1, BPL1, ARF2, RPL35B, RPP1B, VCX1, CDC48, HNT1,
SNA4, HEM25, CYK3, NUP84, YDL109C, POL3, RPN6, PMT5, RAM1, NUR1, YDL086W, RPS16B, RPL13A, MDH3, RPL31A, YET3, UBC9, SYO1, YDL062W, RPS29B, TSR1, USO1, MBP1, PSA1, PBP4,
SLC1, KNH1, SIT4, NPC2, MRP10, FAD1, PRP11, YDL041W, BSC1, PUS9, GPR1, YDL032W, DBP10, PRP9, MPS1, YDL026W, YDL016C, TSC13, SLX5, YDL011C, YDL009C, RPT2, MCD1, RMD1, NTH1,
YRB1, RAD57, SOK1, YDR010C, RPL4B, PSF1, DAD1, FAL1, REG1, YDR034C-A, CPP3, EHD3, KRS1, ENA2, HEM13, BAP3, CDC34, EMC10, UBC5, MAK21, YDR061W, LCB2, AIM7, RRG1, OCA6,
DOS2, DOA4, IPT1, TPS2, PPH3, PET100, PDC2, RRP8, SLU7, RLI1, YDR094W, YDR095C, MSH6, BMH2, ARX1, ARP10, PDS1, YDR114C, TRM1, YDR124W, FIN1, YDR133C, RGP1, SAN1, MKC7,
TAF12, YDR149C, NUM1, GIR2, YDR157W, HOM2, ACL4, SEC1, TRM82, CDC37, HMO1, CSN9, SCC2, CDC1, ATC1, HST4, REF2, YDR199W, COQ4, MSS4, GCD6, UPC2, AHA1, ADR1, HTB1,
HTA1, SIR4, PCF11, LYS4, FMN1, MRPL7, SEC26, SNU56, AMD2, PEX5, MNN10, VHS1, YDR248C, YDR250C, PAM1, YDR262W, DIN7, HEL2, CCC2, PHM6, MGP12, RTT103, YDR290W, SRP101, SUR2,
BFR2, GPI11, RSC3, HNT2, PFU1, SUM1, HIM1, SWA2, DAD4, PEP7, YCG1, UBX5, GPI8, MSN5, MRPS28, YDR338C, HXT6, HXT3, SVF1, YDR355C, BCP1, ESF1, YPR1, PHO92, BCS1,
RGA2, NKP1, EFT2, CIN10, SAC7, UBA2, IAT4, SPT3, NCB2, HPT1, DIT1, RPB7, PDR15, ADE8, DFM1, YDR413C, ERD1, YDR417C, RPL12B, HKR1, CAD1, BNA7, CYM1, GPI17, PPM1,
GPI19, APT2, SSN2, YDR445C, UTP6, RPS18A, PPN1, TSA2, GUK1, YDR455C, MRPL28, SPP41, PKH3, TLG1, PEX29, VPS72, IZH1, PUF6, ITR1, SAM2, LPP1, SPG3, EUG1, YDR521W, YDR526C,
RBA50, HLR1, QCR7, HSP31, PAD1, FDC1, PAU10, YEL075W-A, YEL073C, YEL068C, PCM1, HAT2, POL5, RML2, TCA17, IES6, GDA1, YEF1, UTR2, RAD23, ANP1, MTC7, SPF1, ECM10, YEL025C,
URA3, MMS21, NPP2, YEA6, YEA4, IRC22, MNN1, NOP16, NUG1, SEC3, NTF2, TIR1, PRP22, BIM1, SPC25, SBH2, GCD11, CHO1, CHZ1, ZRG8, YER034W, PHM8, KRE29, YEN1, TPA1,
RSM18, JHD1, HOM3, HIS1, FCY2, RPL34A, FCY21, FCY22, CEM1, THO1, RGI1, VTC1, ALD5, YOS1, PTP3, SER3, GET2, AIM10, DOT6, TSC11, AIM11, RAD51, SHC1, YER097W, PRS2,
NUP157, MAM1, GLE2, BOI2, SPR6, SHO1, AVT6, SCS2, DSE1, RSP5, NSA2, LCP5, VFA1, EMP65, LSM5, YER152C, PET122, MYG1, YER158C, RAD4, CHD1, PAB1, ADK2, RAD24, ECM32,
BMH1, DMC1, ISC10, FMP10, TOG1, YER186C, YER188W, YFL064C, AAD16, EMP47, RGD2, FMP32, OTU1, LAM5, ACT1, TUB2, YFL032W, CAF16, BST1, EPL1, FRS2, GAT1, LPD1, YFL015C, IES1,
CDC4, SPB4, DEG1, LOC1, YPI1, DCV1, CDC14, RPL29, PHO4, YFR035C, CDC26, RSC8, IRC5, RMD8, HXK1, YFR054C, IRC7, COS12, MNT2, ZRT1, ZIP2, RAI1, ANK1, DOC1, YGL239C,
CSE1, HAP2, ADE57, SEC15, EMC4, YGL230C, SAP4, EDC1, MDM34, YGL214W, NCS6, YPT32, MIG2, CHC1, POX1, YGL204C, EMP24, MDS3, GCN1, IME4, CDC55, RPS26A, COX4, TPN1, YGL185C,
YGL182C, MPT5, HUR1, YGL165C, AIM14, YGL159W, PEX14, ARO2, RPL9A, YGL140C, FLC3, YGL138C, MRM2, PCL10, ITC1, SNT2, RSM23, SCS3, RPS2, NAB2, PRP43, YGL118C, NSA1, YGL109W, YGL108C,
YGL102C, YGK1, MIY3, KXD1, HNM1, YGL074C, AFT1, RPB9, ALG2, OLE1, ERV14, MST27, RIM8, RNA15, YGL042C, YGL039W, OCH1, VIR1, CGR1, SCW11, PGD1, ALK1, GET1, CKB1, ATE1,
PUF4, PDR1, MPO1, LEU1, PMA1, COG7, RPN14, CDH1, ERP6, ERG26, CUL3, TFG2, ECT1, MCY1, MSB2, EAT1, DPC29, RPS25A, ERV1, POP6, GSC2, TIM21, RPL26B, YGR035C, ACB1,
NQM1, UFD1, SCM4, YGR051C, MCO32, MUP1, PEF1, SPR3, ADE6, GID10, ENV11, YGR073C, PEX8, YGR079W, SLX9, TOM20, GCD2, RPL11B, PIL1, PDC6, DBF2, VAS1, RRP46, PCP1, CLB6,
YGR111W, DAM1, YGR117C, NUP57, PPT1, VSB1, UTP8, SYF2, FHN1, CAF130, LSB1, CBF2, BTN2, SKN1, THI4, ENP2, NAT2, CCM1, NSR1, RTS3, TIF4631, PUS6, YIP1, CBP4, YGR176W,
PBP1, YGR182C, QCR9, TYS1, TFG1, HGH1, YGR190C, TDH3, PDX1, ELP2, PCT1, SER2, TRX2, YGR210C, ZPR1, GPI1, CCH1, CRM1, YGR219W, DIE2, SMI1, PHO81, YGR237C, YAP1802, YGR242W,
MPC3, LSC2, NOP19, GCN5, PUP2, BUD32, YGR265W, YGR266W, SLH1, YGR272C, YGR273C, RNH70, SCW4, PXR1, BGL2, UPA1, ERV29, ZUO1, PAU12, COS6, PXP3, DFP4, ARN1, CBP2, MUP3,
SBP1, OCA5, RIM101, YHL026C, SNF6, RIM4, NPR3, SPO11, MCO14, OTU2, PRS3, ETP1, YHL008C, SHU1, YHL005C, HSE1, RPL14B, ERG11, TDA3, RPL27A, DIA4, ARD1, YSC84, YSC83, ARG4,
DED81, YHR020W, RPS27B, RPN1, DAP2, RRM3, ERC1, DOG1, DDE1, FSH1, CIC1, CUP1-1, YHR054C, VMA22, GIC1, RPP1, RRP3, SSF1, DYS1, TRM5, ERG7, NOP10, IRE1, SAE3, LRP1,
SAM35, STE12, IPI1, RTC3, RPF1, GAR1, AHT1, HXT1, TRA1, GEP4, YPT35, ERP5, UBA4, APE4, TOM71, ORC6, MSH1, FUR1, IGO2, ARO9, YHR138C, RPC10, DCD1, IMP3, SKG6,
PEX28, MTC6, RTT107, LAM1, REC104, SOL3, MTG2, DBP8, NMD3, SPC97, GND1, GPI16, PTH1, CTF8, UTP9, RIX1, AIM18, AIM46, PPX1, RPS4B, MNL1, SKN7, BAT1, YHR212C, YHR214W,
PHO12, IMD2, YHR219W, PAU14, IMA3, CSS1, SMU2, POT1, BNR1, AIM20, GUT2, ESL1, MLP2, RPL40A, PAN6, YIL141W, VHS2, RRT14, STH1, KGD1, SIM1, QDR2, PRM5, HIS5, HPM1,
SEC24, YIL108W, PFK26, YIL102C, BMT5, PRK1, LYS12, UTP25, ICE2, KTR7, RPN2, SER33, SPO22, HOP1, PCI8, MAM33, RPS24B, SEC6, SNP1, VHR1, GPP1, MMF1, PCL7, NEO1, SYG1,
AGE2, CBR1, PKP1, TED1, ULP2, ATG45, RPB3, RPL2B, FAA3, URM1, EPS1, BET1, MPH1, DSN1, RPR2, YIR016W, YIR020C, SEC11, DAL81, INA22, MND2, YVH1, DAL4, DCG1, MGA2,
LYS1, IRC24, HYR1, YPS6, PAU15, IMA5, YJL213W, OPT1, PEX2, RCY1, YJL202C, MBB1, YJL195C, RPS22A, RPL39, ATG27, RPL17B, SWI3, YJL175W, YJL169W, SET2, HAL5, YJL163C, FAR1, SSY5,
VPS35, INO1, RPA34, IDS2, ROQ1, TIM17, YAK1, YUR1, TIF2, GLG2, MRS3, URA2, PBS2, NIT2, YJL119C, PHO86, NCA3, ASF1, MDV1, CCT7, UTP10, IME2, CHS6, APS3, YJL022W,
TPH3, YJL015C, CCT3, RPC17, NOP9, YJL009W, YJL007C, CTK2, SYS1, AVT1, MHO1, SPC1, CAL4, GPI14, ILV3, REC107, BNA1, RAV1, PET191, MLO127, UTR1, RAD7, BFA1, KCH1, HIT1,
CDC8, RPA12, CCT5, LIA1, HOC1, CDC11, YJR079W, YJR084W, TMH11, STE18, EMC2, BIR1, JSN1, FIP1, RPL43B, SOD1, ADO1, ECM27, YJR114W, YJR115W, DMO1, IBA57, RPS5, VPS70, EFM3,
MNS1, TIM8, IPA1, MGM101, YJR146W, HMS2, BAT2, DAL5, THI11, COS5, YKL222C, FRE2, TOR2, MNN4, PTK1, ACP1, HYM1, MTR2, ASH1, PRS1, STE3, YKL177W, TPO5, SNU114, EBP2,
TPK3, YKL165C-A, SRP102, NNR2, YKL147C, RPC25, LTV1, CTK1, CMC1, YKL136W, APL2, RMA1, PMU1, YPK1, YKL123W, DGR2, VPH2, PRR1, ABF1, KTI12, SLD2, AAT1, SEG2, GFA1, UTP11,
CWP1, MBR1, BUD2, YKL091C, HOT13, RRP14, TEF4, DHR2, AAN1, MUD2, YKL069W, NUP100, MNR2, NUP120, TMA19, DEF1, ASK1, PHD1, RGT1, AIM26, TCD2, GPX1, PAN3, CDC16, SPT23,
SFT1, MRP17, PAP1, YKR005C, MRPL13, MEH1, TOF2, PRY2, HEL1, YKR018C, VPS51, DBP7, RPC37, SPO14, YKR032W, KAE1, GAP1, YKR041W, SHB17, PLN1, YKR047W, TRK2, HFL1, DYN1, TRM2,
GLG1, UTP30, PAM17, DRE2, TRZ1, SRL3, SRP40, ESL2, PCK1, VBA5, YLL066C, AYT1, GTT2, HSU1, YLL054C, YLL053C, AQY2, FRE6, VPS13, UBI4, ENT4, YLL037W, PRP19, GRC3, YLL032C,
RRT7, FRA1, HSP104, HIF1, SPA2, DPS1, PUF3, YEH1, PSR1, COX17, SFI1, RTT109, CMS1, SSL1, NSE1, PAM18, RLP24, YLR012C, PML1, MEU1, YLR031W, YLR036C, PAU23, NFG1, PDC1,
MLO50, FCF2, NRS1, REX2, FRS1, RPL22A, BUD28, BMT6, PER33, SND2, SPC3, FYV7, RFU1, BUD20, EMP46, EMP70, RAX2, SMC4, GEP5, GIS3, HRT3, CHA4, ERG27, APC9, CCW12,
YLR111W, MSL5, CLF1, SRN2, YPS3, YLR124W, YLR126C, DIP2, ZRT2, ACE2, RKM5, RRN5, PUT1, ACF2, SPE4, YLR149C-A, STM1, PCD1, YLR152C, RNH203, YLR156W, YLR161W, MAS1, SEC10, UPS2,
DPH5, IDP2, YLR177W, TFS1, YLR179C, SAM1, VTA1, SWI6, TOS4, YLR184W, EMG1, MDL1, ATG26, MMR1, UPS1, PWP1, NOP56, YLR198C, YKE2, COQ9, SEC13, CLB4, TUB4, CRR1, COA4,
CCC1, RSA3, UTP13, UCC1, ADY4, CDC42, BNA5, YLR232W, YLR235C, THI7, CSC1, GPN3, IRC20, RCK2, YEF3, YLR255C, HAP1, YLR257W, VPS63, TMA7, RPS28B, YLR269C, YCS4, YLR278C, YLR279W,
RSO55, YLR282C, PUT7, YLR287C, GCD7, YLR294C, ATP14, HRI1, YLR302C, MET17, ACO1, STT4, IMH1, YLR311C, TAD3, YLR317W, VPS65, NMA1, CHS5, RPS25B, YLR334C, NUP2, RPP0, SPO77, GAS2,
CIS1, YLR349W, LUG1, BUD8, ILV5, ADE13, VPS38, DCR2, YLR363W-A, GRX8, YLR365W, YLR366W, SMC6, VAC14, ART10, ATP10, CST9, AFG2, SKI2, BDF1, DUS4, RPL31B, GAG1, BLS1, CTR3,
INA1, CDC73, URA4, CNA1, CAR2, RPS1A, SIR3, ECM7, YLR444C, VMA6, FPR4, SST2, GAB1, YRF1-5, ERO1, RSC9, ERG13, YML122C, NDI1, YML108W, URA5, TSL1, TAF13, YML096W, UTP14,
RPM2, UFO1, ALO1, YML082W, TDA9, DUS1, CPR3, WAR1, HMG1, FPR3, RPL6A, TCB3, POB3, ITT1, ORC1, TEM1, MFT1, OGG1, CMP2, GAL80, YML047W-A, LFT1, AMD1, RAD52, YOX1,
RPS17A, APT1, TRM9, UBX2, SPT5, PLB2, ANY1, HXT2, BUD22, ERG5, MSS1, CSI1, PEX12, EIS1, HOF1, ARP9, IMP2, MIH1, SUB1, ARA2, ARG80, ERB1, YMR052C-A, STB2, AAC1,
ARG7, RIM9, KAR5, UBX4, NAT4, ABF2, IRC21, NAM7, PDL32, VBA1, YTA12, YMR090W, UTP15, SRT1, PGM2, MED11, ASC1, ADE17, NCW1, EPO1, STO1, SAS2, ECM16, POM152, RRB1,
REC114, FDO1, NDE1, LDO45, NUP53, RIM13, MRPS8, MME1, SIP18, ECM5, MMT1, FPY1, CTL1, GYL1, YMR194C-A, YMR196W, VTI1, CLN1, RAD14, ERG2, YMR206W, HFA1, YMR209C, MGL2, EFR3,
CEF1, SCJ1, ESC1, FSH2, MRPL44, ORA1, TAF7, RPS10B, PEP5, YHM2, RPL20A, RKR1, HOR7, YMR254C, COX7, TIF11, YMR262W, PPA2, PRP24, URA10, ZDS1, DSK2, PRM15, AEP2, HAS1,
TDA1, GOT1, JNM1, ADE4, YMR304C-A, GAS1, UPA2, GLC8, YMR316C-B, ADH6, ERR3, THI12, AAD14, RPD3, PEX6, EGT2, LEM3, YNL319W, PFS2, ZIM17, KRI1, MCK1, RPS19B, TOS6, TRF5,
CLA4, MON2, PUS4, RFC3, CAF40, SEC21, ERG24, YNL276C, BNI1, YIF1, ATX1, DSL1, FOL1, GIS2, RPA49, CRS1, CWC25, SUI1, SLA2, ATG2, LAP3, CSL4, SQS1, ATG4, POP1,
MGS1, SSB2, RIO2, RTT106, SPS19, YNL198C, WHI3, SLZ1, YNL194C, YNL193W, DUG3, YNL190W, SRP1, SWT21, UBP10, YNL184C, IPI3, MDG1, APC1, PSD1, BNI5, IGO1, NSG2, CUZ1, RPC31,
PGA2, YNL143C, MEP2, NRK1, FAR11, NAF1, NMA111, RPC19, CYB5, NOP15, YNL105W, POL1, RPS7B, YNL095C, APP1, NST1, TCB2, SWS2, RPL16B, SUN4, GCD10, NOP2, YNL058C, MSG5, COX5A,
SLM2, YNL046W, YIP3, YNL043C, YNL040W, IDH1, NCE103, SIW14, HHT2, YNL028W, YNL018C, PBI2, SPO1, PYP1, RLP7, RPC34, ATG3, PRP2, PHO91, SMM1, ACC1, ARE2, CPR8, PPG1, EGO4,
RSM19, DBP6, COQ2, MVD1, TRM112, LYS9, NOG2, HOL1, FRE4, YNR065C, DSE4, MAN2, AAD15, BDS1, PAU20, YOL160W, ENB1, YOL153C, PEX11, PSF3, CTR9, PPM2, ARG8, PFK27, MDH2,
TRM11, HRP1, RPS19A, MSN1, PAP2, PTH4, YOL106W, NDJ1, IZH4, YOL099C, COQ3, TRM10, SPO21, MSH2, REX4, ATP19, SDH5, INP54, CRT10, PRS5, ARG1, SPE2, GSH2, PSK2, NTG2,
NGL1, NOP12, RPP2A, YAP7, LAG2, YOL024W, TSR4, TOS7, YOL014W, HRD1, HTZ1, RCL1, TOP1, RPB11, IZH2, ALG6, UTP23, DNL4, TSR3, SLG1, AUS1, YOR012W, ERP4, HSP10, HST3,
DFG16, EXO1, HIR2, GLO4, TOM6, DBP5, RAT1, ETT1, YOR053W, VHS3, SGT1, LPL1, SLD7, YNG1, CYT1, ALG8, SKI7, BUD21, DIA2, OST3, TCB1, ARF3, RKI1, RPS7A, PIN2,
TFC7, YOR111W, AZF1, CIM1, TRS33, RTC5, YOR121C, UBP2, AFI1, ORT1, YOR131C, EFT1, IDH2, SIA1, ELG1, PNO1, MDM32, SPP2, ATG40, PDR5, SLP1, ISN1, SME1, DDP1, SEY1,
SWT1, YOR169C, YRM1, MED4, GSP2, TUF1, MSB1, PEX27, TOA1, MCA1, BFR1, YOR200W, GEP3, NOC2, RET1, PTP2, NPT1, STE4, RUD3, YOR218C, MCT1, RPB8, WTM2, MKK1, KIN4,
RPL33B, IRC13, YOR238W, ABP140, ENV9, SRL1, YOR248W, TUM1, CDC31, DSE3, PNT1, PAC1, MOD5, YOR282W, YOR283W, MPD1, YOR292C, RPS10A, RRS1, MUM3, RAX1, CPA1, ISW2, BIL1, SLY41,
YOR309C, NOP58, SPS4, SFG1, COT1, GNT1, LDB19, FRT1, YOR331C, RPA43, RPA190, PUT4, CIN1, SOG2, MSC6, SNX3, PRE10, YOR364W, YOR376W, FRE5, PHR1, FEX1, ERR1, SAM3, KAR9,
DIM1, KEL3, CLN2, BBP1, HFI1, RPL36B, GAL4, YPL245W, IQG1, CIN2, YPL238C, RVB2, SSO1, FAS2, USV1, CET1, ALG5, NEW1, RPL1A, PCL8, SAR1, BMS1, LEA1, PUS1, NIP7,
RKM1, TYW1, PGC1, AFT2, CSM4, ETL1, RPL7B, YPL197C, APL5, RSA1, MRN1, RTT10, TCO89, PPQ1, CBC2, CUP9, SPT14, COX10, ATG29, SET6, SVS1, CDC60, AIM44, TGS1, PRM4,
YPL150W, PXA1, NOP53, KES1, POC4, FRK1, MKK2, COX11, RNY1, IDI1, YPL114W, SYH1, INA17, MGR2, PNG1, NOG1, ELP3, SEC16, SEN54, RPS9A, YPL080C, RPL21B, CWC27, TIM50, GRX5,
PDR12, SUR1, LCL1, LEE1, CAM1, VPS16, YPL044C, ISM1, YPL039W, PMA2, SUV3, CTF19, SWI1, CIP1, MRPS16, RRP12, TAF3, TFC8, NCR1, YPR003C, ICL2, SUT2, MRX21, YPR015C, MCM4,
ATP20, SDD4, EAF3, YME1, YPR027C, YOP1, NTO1, HTS1, GLN1, YPR044C, YPR050C, MAK3, YPR053C, FCY1, YPR063C, ROX1, HOS1, SPE3, MED1, NOT5, LTP1, TKL1, YPR077C, YPR078C, YPR096C,
RPL11A, FHL1, COG4, ISR1, RPN7, GLD1, DBF20, PIS1, CLB2, YLH47, YPR126C, ANT1, SCD6, YPR130C, NAT3, TOM5, RRP9, MEP3, LOA1, KAR3, RRP15, NOC4, YPR150W, URN1, KRE6,
ORC4, TIF3, RHO1, JIP5, BSP1, YPR172W, VPS4, CSA1, SEC23, RPO26, RPC82, AQY1, HPA2, YPR195C, YPR196W, ARR1, Q0010, Q0032, COX1, AI1, AI2, AI3, AI4, AI5_ALPHA, ATP8,
ATP6, COB, BI3, BI4, OLI1, VAR1, Q0142, Q0143, Q0144, SCEI, Q0182, COX3, ECM1, CNE1, SPC72, BOL3, YAL045C, BOL1, PTA1, CLN3, FUN12, YAL034C-B, MTW1, PRP45, GIP4,
MAK16, LTE1, TFC3, NUP60, ERP1, BUD14, PAU7, DFP1, KTD1, YAR053W, YAR060C, YAR061W, YAR066W, YAR070C, YAR075W, PAU9, YBL108W, YBL107W-A, YBL100C, BNA4, MRX3, RPL23A, BOI1, YBL081W, PET112,
YBL077W, AAR2, KTI11, AST1, PRS4, YBL065W, PRX1, YBL062W, YEL1, IAI11, PTH2, PTC3, TOD6, SAS3, SEC17, ERD2, URA7, MRPL16, APL3, YBL028C, RRN10, APN2, POP8, FUS3, ACH1,
RRN6, FMT1, YBL012C, LAA2, ALK2, HIR1, UTP20, HTA2, HTB2, NTH2, RER2, COQ1, GPI18, FLR1, HHF1, HHT1, YBR012C, YBR013C, MNN2, KAP104, GAL7, GAL10, FUR4, POA1, OLA1,
ETR1, YBR027C, YPK3, YBR032W, EDS1, PDX3, CHS2, TCM62, ZTA1, FMP23, REB1, REG2, YBR053C, AKL1, CNM1, YBR064W, ECM2, TIP1, TAT1, HSP26, PFF1, SLM4, TEC1, MIS1, AAC3,
YBR085C-A, IST2, POL30, GWT1, SIP4, YJL086C, ALY2, TAX4, ARP4, SCP160, PRY3, NET1, APQ13, SMC3, UTP18, YJL067W, LAS21, LOG1, TIM54, MTR4, SDH9, TAD2, MAD2, YLL017W, YPR204W,
YBR219C, YCL019W, YDR034C-C, YDR098C-A, YDR170W-A, CSH1, YEL076C, YER053C-A, YER137C-A, YGR027W-B, YGR038C-A, YGR038C-B, YGR027W-A, YGR109W-B, YHL009W-A, YIL171W, YIL080W, HSK3, YLR157C-A, YLR227W-B, YLR227W-A, YLR256W-A, ERI1, YMR045C, YNL284C-B,
YOL103W-A, MIP6, YOR343W-A, YBL005W-A, YBR012W-A, YBL101W-A, AAP1, YBR012W-B, YHR214C-B, YJR029W, YLR410W-B, YMR046C, YMR051C, YCL022C, YIL082W, YLR434C

Microarray analysis - WT vs TF Deletion (indirect evidence; Salin 2008, PMID 18627600). Strain BY4742. Condition: Grown in YPD medium at 30 ºC to and A600 of 0.5. Sodium selenite (1 mM) treatment for 40 min. Transcription factor gene deletion. Genes negatively regulated (2081):
PAU8, YAL065C, TDA8, YAL064W, FLO9, TIM12, PBY1, MMS4, YBR099C, IML3, AIM3, CMD1, CYC8, RAD16, TKL2, PTC4, ATG14, OPY1, SHE3, CCZ1, AGP2, HSL7, YBR134W, YBR138C, ATG42,
BMT2, ADH5, RTC2, ARA1, TBS1, RPB5, UBS1, NPL4, SEC66, UMP1, FZO1, RPS6B, YPC1, MBA1, NTC20, RPS9B, YBR190W, RPL21A, RIM2, KTR4, BEM1, DER1, MCM7, FTH1, ERV15,
NGR1, SDS24, HPC2, YBP1, PYC2, PDB1, PCS60, YBR224W, YBR226C, OM14, SWC5, PBP2, ARC40, VVS1, GPX2, ISW1, SRB6, TRS20, MTC4, RCF3, RIB5, RGD1, MIC12, SHM1, YPT10,
SDH8, EFM2, SAF1, SSH1, HAB1, YBR287W, BSD2, CTP1, VBA2, SUL1, PHO89, MAL32, YBR300C, PAU24, YCL065W, FYV5, MIC10, PRD1, PEX34, KAR4, PBN1, SPS22, POF1, PDI1, GFD2,
LSB5, STE50, HBN1, LEU2, NFS1, GBP2, ILV6, CWH36, CDC10, YCP4, RVS161, ADP1, POL4, CWH43, YCR018C-A, HSP30, FEN2, SNT1, RRP43, RBK1, BUD5, MATALPHA2, YCR041W, PER1, RRT12,
YCR049C, ARE1, RSC6, CTR86, TVS1, RAD18, SOL2, FUB1, PAT1, SRB8, YCR085W, YCR090C, CDC50, HMRA2, YCR101C, YCR102C, YCR102W-A, PAU3, RDS1, AAD3, YDL247W-A, AAD4, YDL241W, ADY3, GUD1,
GYP7, SSB1, YDL228C, WHI4, FMP45, YDL221W, RRI1, GDH2, CWC2, GLE1, YCX1, RTN2, ACK1, YDL199C, SNF3, ARF1, RBS1, PPH22, DLD2, SFA1, FAP7, CDC9, YDL162C, YDL159W-A, CMR1,
MSH5, RPN5, LDB17, YDL144C, CRD1, RGT2, RDI1, CDC53, STF1, YDL124W, HEM25, YDL118W, NUP84, TMA17, YDL109C, QRI1, GET3, BUG1, PMT1, SRP14, RAM1, ASM4, LUC7, YDL085C-A, RPP1A,
MRK1, BRE1, AHK1, YDL071C, BDF2, YDL062W, RAD59, MBP1, PSA1, MTF2, GPR1, ARP2, RTK1, DIA3, YDL023C, GPD1, RPN4, OSH2, YDL016C, NOP1, SLX5, GRX6, PTC1, MED2, RCR2,
SOK1, YDR015C, KCS1, GCV1, FAL1, ATG31, RPS11A, PST2, LYS14, YDR034C-A, ARO3, KRS1, ENA1, RSM10, NRG1, HEM12, DET1, DBF4, YOS9, TGL2, RPS13, RRG1, DOA4, PAA1, TPS2,
PET100, TFB5, VTC5, ILT1, UBC13, GIS1, BMH2, YDR102C, SPO71, TRS85, FOB1, MRX14, APC4, VBA4, SWF1, YDR131C, YDR133C, CCW22, YCF1, HPR1, TAF12, CTH1, GIR2, SAC3, SEC1,
TAF10, CDC37, HSP42, ARG82, RSM24, UBC1, CDC1, SND1, SLY1, YDR193W, MSS116, MSC2, CPP2, AHA1, SPR28, YDR220C, GTB1, SIR4, PRP42, PEX5, TRS23, RMD5, RKM4, HSP78, YAP6,
SWM1, AKR1, PEX10, CIA1, MSW1, RNH202, RRP45, GCN2, INM2, NSE3, RTT103, HRQ1, SRP101, DPL1, HDA2, MHR1, ATP5, CPR5, HNT2, PMT7, MCM21, ASP1, TIM11, UTP4, PEX3,
GPI8, RQC1, MRX8, MRPS28, YDR341C, HXT3, MRP1, ATP22, SBE2, YPQ2, TRR1, YDR355C, CNL1, GGA1, ESC2, SEM1, MOR1, KEI1, CTS2, FRQ1, BCS1, ATP17, LSM6, RGA2, SDH6,
ARO10, CIN10, RVS167, SHE9, SXM1, DFM1, YDR417C, ARO80, DYN2, RPN9, GPI17, PPM1, PPZ2, THI74, YDR445C, RPS18A, TSA2, NHX1, TOM1, PFA5, MFA1, MRPL28, STP1, RPL27B, TRS31,
JIP4, YDR476C, PEX29, PHO8, CWC21, VPS52, VPS60, RIB3, RSM28, PLM2, LPP1, SPG3, GRX2, SLF1, EUG1, YDR526C, APA2, CAB1, HSP31, YDR535C, FDC1, YRF1-1, YEL077C, RMD6, DLD3,
HXT13, YEL067C, CAN1, NPR2, PRB1, SOM1, HAT2, RPL12A, MAK10, RML2, FRD1, GLY1, YEL045C, GTA1, UTR4, RAD23, UTR5, MTC7, MCM3, BUD16, YEL028W, RIP1, GEA2, PMP2, VAC8,
MIT1, YEA6, YEA4, NOP16, FMP52, SEC3, YER010C, PRE1, FAA2, GPA2, RPN3, SRB4, PRO3, YAT2, YPT31, EDC2, ERG28, SPO73, CAJ1, ISD11, RSM18, PIC2, HIS1, HMF1, FCY22,
CEM1, ICL1, RNR1, PTP3, YER076C, YER079W, AIM9, LDM1, TRP2, IES5, PUP3, AST2, RPS8B, RTT105, NUP157, MAM1, BOI2, YER121W, VFA1, GLC7, GDI1, RTR1, MAG1, SCC4, PEA2,
YER152C, YER158C, BUR6, SPT2, RAD4, DNF1, BCK2, CCA1, BRR2, RAD24, TMT1, BMH1, TOG1, PUG1, YER189W, YRF1-2, YFL068W, YFL067W, YFL066C, YFL063W, COS4, DDI3, SNZ3, AQY3, ALR2,
FMP32, FET5, YPT1, RPO41, RPL22B, HAC1, GYP8, BST1, BUD27, PAU5, YFL019C, LPD1, SMX2, GNA1, MDJ1, HSP12, YFL012W-A, IES1, AUA1, WWM1, SEC4, NIC96, RPN11, SAD1, FAR7,
UBP6, CMK1, GSY1, AIP5, IGD1, YFR018C, CSS2, ATG18, ROG3, LSB3, HIS2, ULI1, ECO1, CDC14, MET10, QCR6, YFR035C, KEG1, IRC6, DUG1, MRX20, BNA6, KGD4, PRE4, YFR057W,
COS12, PAU11, YGL260W, YPS5, YGL258W-A, VEL1, FZF1, ANK1, CSE1, MTO1, TAN1, EMC4, YGL230C, SAP4, SHE10, VID30, MTC3, SDT1, EDC1, BOL2, MDM34, CLG1, POX1, KEX1, YIP4,
MDS3, YGL193C, COX4, STR3, MND1, GTS1, ATG1, YGL177W, YGL176C, XRN1, HUR1, YRB30, SUT1, YIP5, ARI1, AMS1, LYS5, NUT1, INO80, TIP20, GPI10, MRM2, RPL1B, PCL10, YGL132W,
CEG1, MET13, MON1, GPG1, COQ8, ARO5, YGL114W, NSA1, CUE3, YGL109W, VPS73, RPL28, LSG1, USE1, SRM1, VPS45, SPC105, NBP35, MF(ALPHA)2, LCL3, MPC1, HNM1, RPL7A, HSF1, YGL069C,
NPY1, PYC1, SDS23, PRM8, YGL052W, TIF4632, RPT6, ALG13, YGL041C, PNC1, RPL24A, PGD1, YGL024W, STT3, GET1, SCL1, MPO1, PMA1, PMC1, PEX31, STF2, NMA2, YGR011W, MCY1, YGR016W,
UGA1, DPC29, MTL1, THG1, YGR025W, ERV1, POP6, CAX4, YGR039W, KSS1, NQM1, YGR045C, TAM41, TFC4, FMP48, MCO32, YGR054W, MUP1, COX18, SPT4, ROM1, ENV11, YGR073C, MRPL25, PEX8,
PAC10, ASK10, ESP1, TEL2, MDR1, PCP1, NOP7, VMA21, VOA1, CLD1, SHY1, YGR115C, COG2, YGR126W, CAF130, PRE9, YGR137W, VPS62, ECL1, GPC1, YGR151C, GTO1, RTS3, GTR2, PEX35,
YIP1, RBG2, OKP1, RNR4, TIM13, UBR1, TFG1, BUB1, YGR190C, HIP1, TDH3, XKS1, SNG1, PCT1, YCH1, TDA10, MVB12, SLI1, YGR219W, TOS2, HSV2, AMA1, BNS1, NAS6, MIC26,
SPG1, MPC3, BRF1, SOL4, MGA1, PUP2, MTM1, TNA1, HUA1, EFG1, TAF1, SCW4, YOR1, ERV29, MAL11, YGR290W, MAL12, COS6, YRF1-3, YHL050C, YHL049C, COS8, ARN2, PAU13, YHL041W,
YHL037C, VMR1, WSC4, SNF6, AIM17, MCO14, DUR3, YLF2, YHL005C, MRP4, HSE1, NEM1, DIA4, VPS29, SPO13, ARG4, YHR020W, RPS27B, ECM12, MYO1, MAS2, RPN1, YHI9, YHR033W, PUT2,
MSC7, YHK8, FSH1, CUP1-1, RSC30, CPR2, VMA22, SSZ1, HTD2, PPE1, PTC7, SAE3, LAM4, STE12, IPI1, NAM8, RTC3, YNG2, AHT1, HXT1, YHR095W, HXT5, PAL2, BIG1, SBE22,
GRE3, GGA2, ERP5, UBA4, YHR112C, BZZ1, COX23, ORC6, MSH1, CIA2, NDT80, ANS1, YHS7, YHR139C-A, YHR140W, RPL42B, RPC10, YHR145C, PEX28, SPO12, REC104, TDA11, PRP8, ENO2, FMO1,
ROF1, SSP1, GPI16, PTH1, MDM31, NVJ1, RPN10, SKN7, CRG1, YHR214W-A, YHR218W, YIL177C, YIL174W, VTH1, IMA3, YIL168W, SOA1, NIT1, POT1, AIM20, COA1, UBP7, RRD1, VPR1, ATG32,
SSL2, CCT2, OM45, VHS2, RPL16A, ASG1, STH1, POG1, RPI1, SDP1, SEC24, PFK26, SGA1, FYV10, PRK1, YIL092W, AVT7, AIM19, YIL086C, SDS3, RCI37, SEC28, HOP1, MAM33, RNR3,
FIS1, EFM4, YRB2, ARC15, RGI2, VHR1, YIL055C, YIL054W, NEO1, PKP1, TED1, CST6, CAP2, BCY1, YIL032C, ULP2, SSM4, YIL028W, IRR1, YIL025C, HIS6, VID28, BAR1, TIR3, NAS2,
YIA6, CFD1, YIL001W, IST3, EGH1, PRI1, MSL1, YIR020W-A, MRS1, DCG1, DAL7, NRE1, IRC24, GTT1, YJL225C, PAU1, VTH2, IMA4, YJL215C, NCE101, YJL202C, UBP12, YJL195C, ATP12, ATG27,
RFA3, TOH1, ASG7, YJL169W, ERG20, TPK1, YJL163C, JJJ2, HSP150, YJL156W-A, FBP26, YJL150W, DAS1, ROQ1, IRC9, RPB4, RPS21B, LCB3, YJL132W, PBS2, YJL127W-A, SPT10, NIT2, LSM1, ALB1,
YJL120W, PHO86, MDV1, YJL107C, PAM16, GSH1, LSB6, PHS1, YJL027C, RNR2, RRN7, MAD3, YJL012C-A, YJL009W, COX16, PRE3, AVT1, MPP10, POL31, MHO1, TDH2, SPC1, CAL4, YJR015W, ILV3,
YJR018W, RBH2, PET191, MLO127, URB2, NUP85, SSC1, TAH11, UTR1, ISY1, YJR056C, APS2, PTK2, CBF1, MNN14, CCT5, ARP3, OPI3, CDC11, MIR1, YJR079W, ACF4, YJR084W, GRR1, JSN1,
BUD4, IME1, VPS25, ECM27, LIH1, CPA2, YMR1, NNF1, ATP2, NMD5, IML1, YJR142W, YJR154W, YJR157W, COS5, YKL225W, PAU16, SRY1, URA1, TRP3, UBA1, STE6, ADD66, TOR2, PEX1,
MST1, SDS22, CNB1, FAT3, SPE1, LOT5, STE3, MRPL38, KKQ8, MCD4, PIR1, APE2, SRP102, MCR1, SDH1, MRP8, PMU1, RRN3, SSH4, SBA1, APN1, RAD27, YKL107W, APE1, MTC2,
YJU2, YJU3, MBR1, MIF2, CYT2, SRX1, MDH1, YKL083W, SMY1, PSG1, MUD2, STB6, OSI1, YKL070W, YNK1, YET1, MNR2, YKL063C, MDM35, YKL053W, SFK1, DCW1, PRI2, MMO1, SPC42,
NFU1, PTM1, RGT1, UGP1, YKL033W-A, MAE1, URA6, SWD2, HCS1, PUT3, CAP1, AUR1, FOX2, FPT1, YKR012C, YPT52, ALY1, CAF4, KAE1, SHB17, YKR047W, NAP1, FMP46, TRK2, MRS4,
DYN1, RPS21A, KTR2, TFA2, LAS1, GPT2, YKR070W, YKR073C, NUP133, HBS1, OMA1, TGL4, PXL1, SRL3, MLP1, ESL2, UBP11, FLO10, GEX2, YLL067C, MMP1, GTT2, YLL059C, YLL056C, YCT1,
COF1, RNP1, RIX7, IRC19, GPI13, RRT7, TPO1, ISA1, POM33, HIF1, YLL020C, KNS1, YEH1, COX17, MMM1, NOC3, SSK1, PAM18, TEN1, LOT6, PML1, POM34, PSR2, IZH3, UBR2,
SNF7, RAD5, RSC58, SMF3, MLH2, TRX1, PDC1, STU2, YLR046C, IES3, SPT8, MNL2, SPC3, LAM6, GAL2, SRL2, ALT1, GIS3, IOC2, KIN2, ICT1, MIM2, ERG27, SEN2, REA1,
REX3, YLR108C, AHP1, MSL5, TML25, YLR122C, YLR124W, YLR126C, USB1, CKI1, TIS11, NHA1, DPH6, GID11, PCD1, ACS2, ASP3-1, ASP3-2, ASP3-3, YLR162W, SHH4, PUS5, UPS2, IDP2, CBF5,
YLR177W, TFS1, YLR179C, VTA1, TOS4, YLR184W, MDL1, PBA1, YKE2, COQ9, MSS51, CRR1, FRE1, CPR6, MSC3, UTP13, IFH1, YLR225C, ADY4, ECM22, YLR230W, TOP3, THI7, YLR252W, CQD2,
YLR257W, HSP60, LCB5, YPT6, TMA7, PDR8, BOP2, DCS1, YLR279W, ECI1, NNT1, RPS30A, MEC3, SEC72, YLR294C, YLR296W, YHC1, ECM38, EXG1, MET17, CDA2, IMH1, CDC25, MRPL15, TAD3,
YLR317W, BUD6, VPS65, TMA10, NMA1, REC102, JIP3, YLR334C, YLR345W, ILV5, ATG33, RSC2, SSQ1, ARC18, YLR374C, YLR379W, NAM2, REH1, ART10, YLR400W, RPL31B, CTR3, YLR416C, VPS36, CDC73,
ATG17, YLR428C, CRN1, LSM3, GMC2, HMG2, SST2, GAB1, YLR460C, PAU4, YLR463C, YLR465C, YRF1-4, YRF1-5, COX14, MSC1, RSC9, PGA3, YML122C, GTR1, ATR1, CTK3, BUL2, COQ5, SEC65,
MDM1, YML099W-A, ARG81, YML094C-A, PRE8, TUB1, YML084W, BET5, DAK1, POB3, ITT1, HUG1, SML1, CMP2, CYB2, YML053C, SUR7, RSE1, GSF2, CAT2, YMD8, CGI121, AMD1, RAD52, TSA1,
RPS17A, YML018C, PSP2, PPZ1, YML009C-A, ERG6, YAP1, GLO1, VRL1, YPT7, MIX17, MVP1, TAF4, PLB2, ADI1, ERG5, STB4, FMS1, CSI1, PEX12, TAP42, RSF1, YMR031W-A, RCH1, MCM1,
NUP116, ERB1, FAR3, STV1, AAC1, YMR057C, FET3, SEN15, SAM37, ARG7, UBX4, MOT3, SDD2, RCO1, SEC14, ISF1, SEG1, YTA12, YMR090W, NPL6, AIP1, SNO1, MTG1, MUB1, LAF1,
PGM2, HFD1, FOL3, SPC24, ASI1, DLT1, POM152, JLP2, RIM11, SIP5, YMR141C, RPL13B, LDO45, YIM1, NUP53, YMR153C-A, YMR155W, MRPS8, ATG16, INP2, MSS11, EAR1, DDR48, YMR173W-A, PAI3,
MMT1, FPY1, SPG5, YMR194C-A, CIK1, ERG2, TOM40, PFK2, YMR209C, EFR3, GAS3, FSH2, UBP8, ORA1, PEP5, FUS2, RNH1, COA6, GAD1, HOR7, YMR253C, TIF11, TPS3, CUE1, YKU70,
TDA1, YMR294W-A, UBP15, NIP1, ELP6, PRE5, YMR315W, YMR316C-B, FET4, YMR321C, YRF1-6, YNL337W, SNZ2, THI12, RPD3, MDJ2, KRE1, VNX1, YNL319W, PHA2, EMW1, RFA2, SKP2, BXI1, MSB3,
RFC3, MRPL10, PRM1, BOR1, GOR1, LYP1, PIK1, IST1, POL2, ORC5, LTO1, SIP3, MRPL17, NRD1, ZWF1, NAR1, YTP1, PDR16, ELA1, JJJ1, SQS1, ALG9, PPN2, RAP1, PEX17,
MER1, YNL208W, YNL203C, NNR1, CHS1, KAR1, SWT21, MRPL19, NPR1, MRPL22, TDA7, FMP41, SKO1, YGP1, NSG2, YNL143C, YNL140C, NAM9, EAF7, FPR1, YNL134C, TOM22, CPT1, FAR11, ESBP6,
NAF1, TOM70, NCS2, DMA2, YNL115C, DBP2, YAF9, INP52, LEU4, RAS2, APP1, YNL092W, NST1, PMS1, MLF3, NOP2, ARP5, POR1, VAC7, MSG5, BOP3, YNL040W, SIW14, SSN8, HDA1,
ARK1, YNL019C, PUB1, SPO1, SIS1, MRP7, DOM34, YNR001W-A, ATO2, VPS27, LRO1, URK1, ACC1, ARE2, MPP6, YNR025C, SEC12, ALG12, SSK2, HUB1, SOL1, EGO4, ZRG17, AGA1, BIO3,
YNR061C, PUL4, BSC5, HXT17, AIF1, COS10, PAU6, YNR077C, YOL166C, AAD15, BDS1, YOL163W, YOL162W, PAU20, YOL159C-A, HXT11, ZPS1, GRE2, YOL150C, PSF3, RRP40, PFK27, YOL134C, HRT1, RPL18A,
MCH4, RRI2, MSN1, NDJ1, ITR2, YOL099C, SDD3, HMI1, MPD2, DUF1, MHF1, PHM7, ATG34, IRA2, YOL079W, BRX1, INP54, MET22, CRT10, MAM3, GPD2, ARG1, THI20, DDR2, GAL11,
RRT8, LDS2, YOL036W, OPI10, YAP7, YOL024W, DIS3, ESC8, CMK2, PLB3, ALG6, YSP3, SGT2, SLG1, YOR008W-B, TIR2, YOR013W, YOR015W, ROD1, SFM1, CIN5, EXO1, PEP12, CYC2, HIR2,
CKB2, WHI2, IRC23, DBP5, STD1, TMC1, YOR055W, NOB1, SGT1, ASE1, SLD7, CKA2, YNG1, MSA1, ALG8, VAM10, NRT1, SKI7, TCB1, YVC1, RPS7A, OST2, YOR105W, INP53, CEX1,
AZF1, RTC5, GCY1, PFY1, LEO1, UBP2, AFI1, BAG7, IRC14, IDH2, SIA1, ELG1, PNO1, YOR146W, MRPL23, RPB2, PDR5, SME1, MTR10, PNS1, YRR1, DDP1, DCS2, HEM15, YOR186W,
IES4, SPR1, THI72, PEX27, BFR1, HIS3, YOR203W, STE4, SPR2, AIM41, YOR218C, STE13, RCN2, ODC2, YOR225W, ISU2, WTM1, MKK1, DFR1, ABP140, ENV9, SRL1, APC5, CLP1, RPT4,
RBL2, PNT1, YOR268C, YOR277C, FSH3, RRP36, SNF2, YPK9, YOR296W, MUM3, MBF1, RAX1, YOR302W, CPA1, RRG7, MCH5, PRO2, YOR325W, SNC2, PDR10, MIP1, YOR333C, MRS2, KRE5, YOR342C,
YOR345C, CIN1, TFB6, MSC6, GDS1, CIR2, PRE10, PIP2, YOR365C, SCP1, RPS12, GPB1, NDD1, NUD1, ALD4, AMF1, FIT2, FIT3, YOR385W, FDH1, YOR392W, YPL278C, ATP15, PLC1, DIP5,
YPL261C, VIK1, ATG41, RPL36B, GYP5, SRP68, HSP82, SUI3, USV1, YPL229W, ALG5, MMT2, FMP40, FLC1, PCL8, YPL216W, CBP3, THI6, PUS1, TYW1, TPK2, CSM4, YPL197C, OXR1, RSA1,
MIY2, GUP2, UIP4, YPL185W, TCO89, COX10, OYE3, YPL162C, PRM4, PEP4, RRD2, NOP53, YPL142C, MKK2, UME1, GIP3, ISU1, RPL5, SPO19, TAF14, TBF1, HHO1, KAP120, TFB2, MRP51,
YPL113C, YPL102C, ATG21, MSY1, GLR1, YPL088W, YDC1, GPI2, YTA6, YPL073C, UBP16, YPL071C, TIM50, ALD6, MFM1, PDR12, KTR6, ARL3, YFS1, SVL3, RMI1, RAD1, ECM23, ULP1, IRC15,
MRPS16, RQC2, NCR1, AEP3, ULA1, HAT1, CIT3, ICL2, REC8, HAA1, RPA135, MRX21, DSS4, MCM4, YME1, CCL1, YPR027C, YOP1, APL4, CSR2, HTS1, VMA13, TIP41, PUF2, RPL43A,
TAH18, ATG11, SMK1, SEC8, YPR059C, ISA2, NOT5, TKL1, MRL1, YPR084W, VPS69, SRP54, YPR089W, YPR092W, ASR1, RDS3, SYT1, TMH18, YTH1, RPN7, GLD1, ALE2, RRG8, RPS23B, SPN1,
MSS18, TAZ1, YPR142C, ASN1, YPR146C, NCE102, YPR150W, SUE1, MAY24, PIN3, NCA2, CUR1, KRE6, GPH1, MRP2, MET16, NUT2, CSA1, DPB2, PRP4, HDA3, SEC23, DPM1, GDB1, SKI3,
YPR196W, ARR2, ARR3, YPR203W, ATP6, Q0143, Q0255, Q0297, GPB2, PEX22, OAF1, BOL3, CDC19, RBG1, FUN19, PRP45, SNC1, MYO4, FRT2, SAW1, FUN26, FUN30, LDS1, PSK1, TPD3,
NTG1, SYN8, DEP1, CYS3, SWC3, ERP2, SSA1, VPS8, NUP60, ERP1, PAU7, UIP3, PRM9, YAR062W, YAR068W, PAU9, YBL108W, SRO77, PKC1, SFT2, BRN1, YBL096C, MRX3, MRP21, HOI1,
BOI1, CDC27, SSA3, YBL071C, UBP13, PRX1, KIP1, SHP1, YBL053W, MOH1, RRT1, EDE1, FUI1, PRE7, POL12, STU1, RIB1, HEK2, RRN10, PIM1, HAP3, PEP1, ACH1, HIR1, RCR1,
UGA2, DSF2, FLR1, IPP1, MNN2, GAL10, CHS3, OLA1, ETR1, RKM3, RPL4A, EDS1, CSG2, SCO1, ATP3, FIG1, FAT1, CST26, QDR3, TCM62, GIP1, ZTA1, RFS1, PRP6, ORC2,
YBR062C, RDH54, SLM4, RPG1, UBC4, TEC1, RPL19A, AAC3, RFC5, TOK1, GWT1, SIP4, ARG3, SCP160, PRY1, ARG2, YJL068C, MPM1, PEP8, YJL052C-A, UBX6, GYP6, NSP1, LOH1, SNX4,
KAR2, HCA4, BET4, YPL276W, FDH2, YPR204W, YAR009C, YCL019W, YCL074W, YCL075W, YDR316W-B, YDR316W-A, YDR365W-B, YDR365W-A, LYS20, YER160C, YER138C, YFL002W-A, YGR161C-D, YGR027W-A, YGR161C-C, YIL171W, YJR028W, YJR026W, YLR157C-B,
